FLCN (Homo sapiens): relations recorded in PhosphoSitePlus

FLCN has its phosphorylation controlled by AKT1 [PMID 18669648, 19276368, 19413330, 19651622, 19664994, 20068231 and 28 more]; CDK4 [PMID 18669648, 19276368, 19413330, 19651622, 19664994, 20068231 and 28 more]; ULK1 [PMID 25126726].